SynGO synapse annotation of Rnf34
GO-CAM causal activity model. Organism: Rattus norvegicus.
Rationale: Figure 8: Cultured hippocampal neurons overexpressing RNF34 show reduced density of endogenous γ2-GABAAR clusters and reduced GABAergic innervations. "These results show that overexpression of RNF34 significantly decreases the number of γ2-GABAAR clusters in the transfected neurons and the number of GABAergic contacts that the transfected neurons receive, and these effects depend on the E3 UBL activity of RNF34." Figure 9: Knocking down endogenous RNF34 in cultured hippocampal neurons increases both the γ2-GABAAR cluster density and GABAergic innervation.. Experimental description: Results, Figure 7 legend: "postembedding EM immunogold double-labeling of rat brain cerebellum" antibody: "rabbit (Rb) polyclonal antiserum to RNF34 (anti-RNF34) was generated after immunizing with a C-terminal peptide of the rat RNF34 protein (aa 368-381, CRQYVVRAVHVFKS). The antigenic peptide sequence is identical in human, rat, and mouse"
Gene products: Rnf34

Annotated activities:
1. activity of Rnf34 [PMID 25193658]
   part of: regulation of postsynaptic neurotransmitter receptor internalization (occurs in GABA-ergic synapse (part of hippocampal formation)) [PMID 25193658]